Organism: Homo sapiens

Regulation collected from pathway and interaction resources:
1. RPS27A+UBA1 complex activates [this gene product] [SIGNOR; PMID 34199813]
2. RPS27A+UBA6 complex activates [this gene product] [SIGNOR; PMID 34199813]
3. UBA1+UBA52 complex activates [this gene product] [SIGNOR; PMID 34199813]
4. UBA1+UBB complex activates [this gene product] [SIGNOR; PMID 34199813]
5. UBA1+UBC complex activates [this gene product] [SIGNOR; PMID 34199813]
6. UBA52+UBA6 complex activates [this gene product] [SIGNOR; PMID 34199813]
7. UBA6+UBB complex activates [this gene product] [SIGNOR; PMID 34199813]
8. UBA6+UBC complex activates [this gene product] [SIGNOR; PMID 34199813]
9. Signalling regulators without a cited paper, each activates [this gene product]: FYN, MAP3K7, MAST2, MET, PRKCA, PXK, SUMO1 [Wang]
10. Signalling regulators without a cited paper, each acts on [this gene product]: ZAP70 [PhosphoPoint]
11. Transcription factors without a cited paper, each regulates transcription of [this gene product]: CEBPA, TP53 [PAZAR, RegNetwork, TRED, DoRothEA confidence A]
12. Binding partners, no direction known: ARIH1 [BioGRID, DIP, HINT, HPRD, IntAct, Lit-BM-17; PMID 11278816, 21532592, 23707686, 10521492, 14623119, 24076655, 27312108, 27565346, 28552575, 28790309, 29311602, 29643511, 30587576, 33536622, 33607208, 33961781, 35716664]; ARIH2 [HINT, HPRD, HuRI, IntAct, Lit-BM-17, SPIKE; PMID 12234920, 15545318, 16118314, 19340006, 24076655, 25224329, 29643511, 31253590, 33268465, 33961781, 34518685, 35716664, 16169070, 19549727, 32296183, 22037423]; BRCA1 [HINT, HPRD, Lit-BM-17, SPIKE; PMID 12732733, 19712108, 16713569]; CBL [BioGRID, DIP, HINT, HPRD, Lit-BM-17, SPIKE; PMID 10531381, 10966114, 12234920, 15062086, 18996392, 29643511, 11278816, 16735510]; CCNB1IP1 [HPRD, Lit-BM-17, SPIKE; PMID 12612082]; CUL9 [HINT, HPRD, Lit-BM-17; PMID 10521492, 12526791, 29643511]; DTX3 [HINT, SPIKE; PMID 29643511, 19549727]; HUWE1 [BioGRID, HINT; PMID 34403242, 19713937, 20007713, 23652204, 25723849, 27146073, 27701804, 29643511, 29964046, 34654719, 36346691, 9575161]; ITCH [HINT, InnateDB; PMID 15350225, 15678106, 17592138, 17719543, 17996703, 18718449, 20068034, 22009753, 25723849, 26245901, 26949039, 27182664, 29212706, 29378950, 29515120, 29643511, 30017913, 34999730, 17038327]; MID1 [HuRI, IntAct, SPIKE; PMID 19549727, 32296183]; NEDD4L [HINT, HPRD; PMID 18498246, 23695783, 25527291, 25752577, 26949039, 27182664, 29643511, 30587574, 33282879, 35858421, 9575161, 8576257]; RBCK1 [HINT, HuRI, IntAct, Lit-BM-17, SPIKE; PMID 17006537, 18303026, 29643511, 35122005, 35274759, 36631489, 36685275, 19549727, 32296183]; RNF144A [HINT, HPRD, HuRI, IntAct, Lit-BM-17; PMID 10431818, 24979766, 27312108, 29311602, 19549727, 32296183]; RNF144B [HPRD, Lit-BM-17, SPIKE; PMID 16427630, 19549727]; RNF19A [BioGRID, HINT, HPRD; PMID 11237715, 12145308, 12750386, 29643511]; RNF216 [HINT, HPRD, HuRI; PMID 29311602, 29643511, 31087003, 36631489, 15107846]; RPS27A [DIP, KEGG; PMID 18264111, 21532592]; SMAD4 [CancerCellMap, HPRD; PMID 12794086]; STUB1 [BioGRID, HINT; PMID 36400309, 16714300, 30097011]; TRAF6 [HINT, SPIKE; PMID 15953362, 16246731, 17353931, 29643511, 17145710]; UBA1 [BioGRID, HINT; PMID 30246024, 11807090, 17597759, 19250909, 22069333, 22350887, 25026213, 25527291, 27182664, 27425610, 28924046, 29263404, 29643511, 30097011, 30279270, 30587574, 34518685, 35271311, 36114200, 36563856, 36660824, 36758106, 8576257]; UBA52 [DIP, HINT; PMID 18264111, 21532592, 26949039]; UBB [DIP, HINT, InnateDB, Wang; PMID 18264111, 21532592, 30015617, 30446597, 33961781, 24816145]; UBC [DIP, HINT, KEGG; PMID 18264111, 21532592, 12938929, 19850743, 33536622, 34642328, 36631489, 9628897]; UBOX5 [HINT, HPRD, Lit-BM-17, SPIKE; PMID 11274149, 33961781, 19549727]

Intercellular roles and location: intracellular

Target: UBE2L3
Identifier: P68036
Protein name: Ubiquitin-conjugating enzyme E2 L3